A KEGG ortholog group

## Functional classification
KEGG Orthology (KO) > Brite Hierarchies > Protein families: genetic information processing > Ubiquitin system
Ubiquitin system > Ubiquitin ligases (E3) > Multi subunit type E3 > Cul5 complex > Target recognizing subunit

Name of this ortholog: ankyrin repeat and SOCS box protein 13
KEGG ortholog K10335
Symbol: ASB13

## Genes in model organisms
Homo sapiens (human): ASB13
Mus musculus (house mouse): Asb13
Rattus norvegicus (rat): Asb13
Danio rerio (zebrafish): asb13a.1, asb13b, asb13a.2

## References
Kohroki J et al. ASB proteins interact with Cullin5 and Rbx2 to form E3 ubiquitin ligase complexes. FEBS Lett 579:6796-802 (2005) doi:10.1016/j.febslet.2005.11.016
